Curated chemical-gene interactions, Comparative Toxicogenomics Database
Organism: Danio rerio

The compound deficiency results in increased expression of mRNA:
- cyp11a1.1, cyp17a1, igfbp1a, lepa, vegfaa (PMID 22816610)

The compound deficiency results in decreased expression of mRNA:
- cyp19a1a (PMID 22816610)

Interactions in context:
- LEPA promotes the reaction [the compound deficiency results in increased expression of CYP11A1 mRNA] (PMID 22816610)
- LEPA promotes the reaction [the compound deficiency results in decreased expression of CYP19A1A mRNA] (PMID 22816610)
- LEPA promotes the reaction [the compound deficiency results in decreased abundance of Estradiol] (PMID 22816610)
- LEPA promotes the reaction [the compound deficiency results in increased abundance of Testosterone] (PMID 22816610)

Effects on cell and tissue processes:
- [azoxystrobin affects oxygen metabolic process] which results in decreased metabolism of the compound, in Embryo, Nonmammalian (PMID 31600620)
- [pyrachlostrobin affects oxygen metabolic process] which results in decreased metabolism of the compound, in Embryo, Nonmammalian (PMID 31600620)
- the compound deficiency results in decreased positive regulation of estrogen biosynthetic process, in Embryo, Nonmammalian (PMID 22816610)
- [pyrachlostrobin results in decreased respiratory system process] which results in decreased uptake of the compound, in Embryo, Nonmammalian (PMID 31600620)
- the compound deficiency results in increased testosterone biosynthetic process, in Embryo, Nonmammalian (PMID 22816610)

Compound: Oxygen (MeSH D010100)
